EC 3.2.1.146: beta-galactofuranosidase

Other names: beta-D-galactofuranosidase; exo-beta-D-galactofuranosidase; exo-beta-galactofuranosidase
Class: Hydrolases (EC 3.-.-.-) > Glycosylases (EC 3.2.-.-) > Glycosidases, i.e. enzymes hydrolyzing O- and S-glycosyl compounds (EC 3.2.1.-)
Reaction catalysed:
- Hydrolysis of terminal non-reducing beta-D-galactofuranosides, releasing galactose
Comments:
- The enzyme from Helminthosporium sacchari detoxifies helminthosporoside, a bis(digalactosyl)terpene produced by this fungus, by releasing its four molecules of bound galactose.
